MNXR171406: reaction in the MetaNetX namespace

Reaction: H(+) + 2-methyloctadecanoate + CoA = 2-methyloctadecanoyl-CoA + H2O
Mass and charge balanced.
Compounds:
- H(+) (MNXM1; mnx:PROTON), H, charge 1, SMILES [H+]
- 2-methyloctadecanoate (MNXM23554; chebi:143530), C19H37O2, charge -1, SMILES CCCCCCCCCCCCCCCCC(C)C(=O)[O-]
- CoA (MNXM727276; chebi:57287), C21H32N7O16P3S, charge -4, SMILES CC(C)(COP(=O)([O-])OP(=O)([O-])OC[C@H]1O[C@@H](N2C=NC3=C2N=CN=C3N)[C@H](O)[C@@H]1OP(=O)([O-])[O-])[C@@H](O)C(=O)NCCC(=O)NCCS
- 2-methyloctadecanoyl-CoA (MNXM747262; chebi:143531), C40H68N7O17P3S, charge -4, SMILES CCCCCCCCCCCCCCCCC(C)C(=O)SCCNC(=O)CCNC(=O)[C@H](O)C(C)(C)COP(=O)([O-])OP(=O)([O-])OC[C@H]1O[C@@H](N2C=NC3=C2N=CN=C3N)[C@H](O)[C@@H]1OP(=O)([O-])[O-]
- H2O (WATER; mnx:WATER), H2O, charge 0, SMILES [H]O[H]

The same reaction in each source database:
- Rhea 59940: 2-methyloctadecanoyl-CoA + H2O = 2-methyloctadecanoate + CoA + H(+)
